MNXR174805: ATP phosphohydrolase (disaccharide-importing)

Reaction: H(+) [side 1] + ADP [side 1] + D-cellotriose [side 1] + phosphate [side 1] = ATP [side 1] + D-cellotriose [side 2] + H2O [side 1]
Mass and charge balanced. Transport between compartments.
EC numbers: 3.6.3.18 (Transferred entry: 7.5.2.2)

The same reaction in each source database:
- ModelSEED rxn18485 (ATP phosphohydrolase (disaccharide-importing); 3.6.3.18-RXN.ce.metaexp.CELLOTRIOSE_CELLOTRIOSE; oligosaccharide-transporting ATPase): H2O [inside] + ATP [inside] + Cellotriose [outside] = ADP [inside] + Phosphate [inside] + H+ [inside] + Cellotriose [inside]
